One subsystem of Scott2024 - Genome-scale metabolic model of Clostridium luticellarii (BioModels MODEL2411260001), a genome-scale metabolic model of Clostridium luticellarii: 4 reactions and 1 gene.
The model assigns no subsystems; reactions are grouped by the KEGG pathway of their KEGG reaction, so a group may be only a fragment of its pathway.

1. Acetyl-CoA C-acetyltransferase, EC 2.3.1.9
   2 Acetyl-CoA ⇌ Acetoacetyl-CoA + Coenzyme A  (cytosol)

2. Isoleucine transaminase, EC 2.6.1.42
   2-Oxoglutarate + L-Isoleucine ⇌ (S)-3-Methyl-2-oxopentanoate + L-Glutamate  (cytosol)
   Genes: CLJU_RS04620 [PRR85224.1]

3. Leucine transaminase, EC 2.6.1.42, 2.6.1.6, 2.6.1.67
   2-Oxoglutarate + L-Leucine ⇌ 4-Methyl-2-oxopentanoate + L-Glutamate  (cytosol)
   Genes: CLJU_RS04620 [PRR85224.1]

4. Valine transaminase, EC 2.6.1.42, 2.6.1.6
   2-Oxoglutarate + L-Valine ⇌ 3-Methyl-2-oxobutanoate + L-Glutamate  (cytosol)
   Genes: CLJU_RS04620 [PRR85224.1]

Subsystem: Valine, leucine and isoleucine degradation